Organism: Homo sapiens

Complexes listed under this subunit:
- [this subunit] x4 [PDB; PDB:8gye, PDB:6a3w, PDB:6mhr, PDB:9f7z, PDB:6mi2, PDB:8oz3]
- TNFSF9 x12, [this subunit] x12 [PDB; PDB:6a3v, PDB:6bwv, PDB:6cu0, PDB:6mgp, PDB:6cpr]

Subunit: TNFRSF9